MIR4522 (Homo sapiens): relations recorded in Comparative Toxicogenomics Database

MIR4522 is affected by chromium(6+) [PMID 35101437]; paraquat [PMID 28619522].